MNXR119673: reaction in the MetaNetX namespace

Reaction: iminoarginine + a reduced two electron carrier = D-arginine + Acceptor
Not balanced or not checked.

The same reaction in each source database:
- MetaCyc RXN-15849: D-arginine + an oxidized electron carrier => iminoarginine + a reduced two electron carrier
- ModelSEED rxn42871: D-Arginine + Acceptor = Donor-H2 + 5-carbamimidamido-2-iminopentanoate
